A drug group

Class:
Neuropsychiatric agent
DG01483  5-HT1A-receptor agonist
DG01478  Dopamine antagonist
DG01474  Dopamine D2-receptor antagonist

Name of this drug group: Bifeprunox
KEGG drug group DG01304

Members:
D06566  Bifeprunox (USAN/INN)
D06567  Bifeprunox mesylate (USAN)
